Cinchoninone (cpd16529) in ModelSEED biochemistry

formula C19H20N2O, charge 0, mass 293.0; SMILES C=C[C@H]1CN2CCC1C[C@@H]2C(=O)c1ccnc2ccccc12; InChIKey AEFOLTVWSRMXMW-IXRXBBNISA-N

Synonyms: Cinchonan-9-one

KEGG C16726; MetaCyc CPD-9826

Formed in:
- Corynantheal <=> 3 H+ + Cinchoninone (rxn12135)
- Cinchonidinone <=> Cinchoninone (rxn13997)
- Corynantheal + Acceptor <=> Cinchoninone + Donor-H2 (rxn43608)
- 2 NADP + Cinchonine + Cinchonidine <=> 2 NADPH + 4 H+ + 2 Cinchoninone (rxn45504)
Consumed in:
- NADPH + 3 H+ + H2 + 2 Cinchoninone <=> NADP + Cinchonine + Cinchonidine (rxn12136)
- NADPH + 2 H+ + Cinchoninone <=> NADP + Cinchonine (rxn14101)
- NADPH + 2 H+ + Cinchoninone <=> NADP + Cinchonidine (rxn14398)
- NADPH + 5 H+ + 2 Cinchoninone <=> NADP + Cinchonine + Cinchonidine (rxn25454)